Organism: Homo sapiens
Source: CORUM
Cell line: human SNX expressed in COS7 cells
Purification: coimmunoprecipitation; western blot
Reference: PMID 9819414

Subunits (2):
- SNX4 (sorting nexin 4): Sorting nexin-4
- EGFR (epidermal growth factor receptor): Epidermal growth factor receptor

Complex: EGFR-SNX4 complex
In extracts from cells overexpressing EGF receptors and the various sorting nexins, it was found that SNX1 and SNX1A were readily detected in EGF receptor immunoprecipitates. SNX2 and SNX4 were detected, but to a lesser degree, and SNX3 was undetectable. SNX4 = splice variant/isoform;
Functions: epidermal growth factor receptor binding; epidermal growth factor receptor signaling pathway
